CDP-diacylglycerol biosynthesis in Yersinia pseudotuberculosis serotype I (strain IP32953)

Class: Phospholipid metabolism

Sub-pathway: CDP-diacylglycerol from sn-glycerol 3-phosphate
Step 1 of 3: Glycerol-3-phosphate acyltransferase, gene plsB (YPTB0368), UniProt Q66FG9, EC 2.3.1.15
  sn-glycerol 3-phosphate + an acyl-CoA = a 1-acyl-sn-glycero-3-phosphate + CoA [RHEA:15325]
  Location: Cell inner membrane; Peripheral membrane protein; Cytoplasmic side
  Evidence for the pathway: by sequence model
